succinylglutamate semialdehyde dehydrogenase (NAD/NADP-dependent betaine aldehyde dehydrogenase, betB, UniProt B7V5R4)

Organism: Pseudomonas aeruginosa LESB58
EC: 1.2.1.8

Reactions catalysed
N2-Succinyl-L-glutamic acid 5-semialdehyde + Water + NAD => 2 Hydrogen Ion + NADH +  N2-succinylglutamate

Function
Involved in the biosynthesis of the osmoprotectant glycine betaine. Catalyzes the reversible oxidation of betaine aldehyde to the corresponding acid.